# Pidd1-Pik3cd-Pik3r1 complex
Organism: Mus musculus
Source: CORUM 5.0

Subunits:
Pidd1
Pik3cd
Pik3r1